Cd248 (MGI:MGI:1917695)
Organism: Mus musculus
Type: Gene Ontology causal activity model

Annotated activities:
- Cd248 has extracellular matrix binding; occurs in endothelial cell [direct assay: PMID 22740442]
- Cd248 acts causally upstream of or within positive regulation of cell population proliferation [mutant phenotype: PMID 20432232]
- Cd248 acts causally upstream of or within cell migration (results in movement of fibroblast) [mutant phenotype: PMID 20432232]
- Cd248 acts causally upstream of or within lymph node development [mutant phenotype: PMID 20432232]
- Cd248 acts causally upstream of or within positive regulation of endothelial cell apoptotic process [mutant phenotype: PMID 22740442]
- Cd248 acts causally upstream of or within anatomical structure regression [mutant phenotype: PMID 22740442]
Other statements:
- Cd248 (located in cytoplasm) [direct assay: PMID 11489895]
- Cd248 (located in plasma membrane) [sequence orthology: PMID 11559528]